Relations of Homo sapiens AMDHD1 in Comparative Toxicogenomics Database, through Pathway Commons
This database curates links between chemicals and genes. Its gene-to-gene pairs are inferred by rule, often only because both genes are linked to the same chemical, so the cited papers may not show a direct effect.

AMDHD1 has its expression controlled by NOG [PMID 27188386].
AMDHD1 is affected by 2,3,7,8-tetrachlorodibenzodioxine [PMID 20106945, 21632981]; Lactic Acid [PMID 30851411]; aflatoxin B1 [PMID 19770486, 27153756]; aristolochic acid A [PMID 33212167]; benzo[a]pyrene [PMID 21632981, 21715664, 26238291, 27901495]; bis(2-ethylhexyl) phthalate [PMID 31163220]; bisphenol A [PMID 31601247]; copper(II) sulfate [PMID 19549813]; cyclosporin A [PMID 20106945, 21632981, 25562108]; dorsomorphin [PMID 27188386]; fulvestrant [PMID 31601247]; methylmercury chloride [PMID 28001369]; paracetamol [PMID 29067470, 30723492]; perfluorononanoic acid [PMID 32588087]; quercetin [PMID 21632981]; quinolin-8-ol [PMID 21632981]; temozolomide [PMID 31758290]; trichostatin A [PMID 24935251, 26272509]; valproic acid [PMID 23179753, 25192806, 25979313, 26272509, 27188386, 28001369].